Organism: Schizosaccharomyces pombe
Source: Gene Ontology annotations (PomBase)

Activated targets (1):
- ssc1 (SPAC664.11), chaperone Ssc1: target of ATPase activator activity, orthology

Protein: mdj1
Regulator gene: SPCC4G3.14, DNAJ domain-containing protein Mdj1
